A drug

Properties
  Formula: C25H27N3O2S. C4H4O4. H2O
  Exact mass: 567.2039
  Mol weight: 567.65

Efficacy
  Antipsychotic

Targets
  DRD2
  HTR1A
  HTR2A

Pathways of the targets
  Neuroactive ligand-receptor interaction (hsa04080)
  Serotonergic synapse (hsa04726)
  Dopaminergic synapse (hsa04728)

Metabolism
  Enzyme: CYP3A4, CYP2D6

Class
  Neuropsychiatric agent
  DG01483  5-HT1A-receptor agonist
  Metabolizing enzyme substrate
  DG01644  CYP2D6 substrate
  DG01633  CYP3A/CYP3A4 substrate
  DG02913  CYP3A4 substrate

The drug described above: Brexpiprazole fumarate hydrate (JAN)
KEGG drug D13183

Classification
  Anatomical Therapeutic Chemical (ATC) classification > N NERVOUS SYSTEM > N05 PSYCHOLEPTICS > N05A ANTIPSYCHOTICS > N05AX Other antipsychotics > N05AX16 Brexpiprazole
  Drug groups > Neuropsychiatric agent > DG01483  5-HT1A-receptor agonist > DG03365  Brexpiprazole
  Drug groups > Metabolizing enzyme substrate > DG01644  CYP2D6 substrate > DG03365  Brexpiprazole
  Drug groups > Metabolizing enzyme substrate > DG01633  CYP3A/CYP3A4 substrate > DG02913  CYP3A4 substrate > DG03365  Brexpiprazole
  Target-based classification of drugs > G Protein-coupled receptors > Rhodopsin family > Dopamine > DRD2
  Target-based classification of drugs > G Protein-coupled receptors > Rhodopsin family > Serotonin > HTR1A
  Target-based classification of drugs > G Protein-coupled receptors > Rhodopsin family > Serotonin > HTR2A
  Drug metabolizing enzymes and transporters [br08309.html] > Drug metabolizing enzymes

Comment
  ATC code: N05AX16
  Chemical structure group: DG03365
  Product (DG03365): D10309<JP/US>

Cross-references
  PubChem: 519518033
